Among P2X receptors, the P2X7 is highlighted within the context of BC
Targeting the purinergic pathway in breast cancer and its therapeutic applications. Julia Beatrice de Araújo, et al. Purinergic Signal. 2021 Feb 12 :1-22. PMC7879595, F2

a Among P2X receptors, the P2X7 is highlighted within the context of BC. This receptor has a low affinity for ATP, requiring high concentrations of this molecule (such as those found in the TME) for its activation. When the interaction between ATP and P2X7 occurs quickly, there is the formation of the macropore that allows a selective passage of ions, with an influx of Na+ and Ca2+, and an efflux of K+. This passage of ions leads to the activation of signaling pathways such as AKT, which promotes increased levels of MMPs and decreased expression of E-cadherin, both of which are related to increased migration and invasiveness of the tumor. On the other hand, when the interaction between ATP and P2X7 becomes prolonged, there is a loss of channel selectivity, leading to a significant increase in intracellular Ca2+ levels. Under these conditions, there will be the activation of apoptotic and necrotic pathways. Ca2+ will promote the activation of calmodulin-dependent protein kinase II (CaMKII), which in turn will activate the mitochondrial permeability transition pore (MPTP), leading to the release of caspase-1, which is related to the necrotic process. Also, Ca2+ will also lead to the activation of caspase-3, related to the cell’s apoptotic pathway. Both caspases will promote cell death. It should be noted that one of the activities developed by ivermectin is to increase the sensitivity of P2X7 to ATP, causing a prolonged activation of this receptor to occur, thus activating the cell death pathways, favoring the control of tumor growth. b Among the P2Y family, the receptor that has a great correlation with BC is P2Y2. This receptor is found highly expressed in the cells that make up the edges of the tumor, and when activated by ATP, it promotes an increase in the Snail molecule that controls the expression of genes related to invasion and metastasis, and a decrease in E-cadherin. Such conditions favor the invasion and metastasis of tumor cells. Furthermore, the activation of P2Y2 promotes an increase in β-catenin, which in turn leads to an increase in the levels of the molecules c-Myc, cyclin D1, and CD44, all of them related to the control and progression of the cell cycle. Thus, P2Y2, in addition to promoting invasion and metastasis, also promotes the proliferation of BC cells

Text mining of the figure suggests these Homo sapiens genes: CDH1, CTNNB1, CD44, ELL
